Caption: Schematic of the terminal steps of wax biosynthesis in leek leaves leading to the production of hentriacontan-16-one. The boxed components were found in the surface wax. The brackets around hentriacontan-16-ol indicate that although it is assumed to be the immediate precursor to hentriacontan-16-one, this aspect of the pathway has not been characterized in leeks. The synthesis of C26 to C32 fatty acids is evident from in vitro assays of fatty acid elongases. The synthesis of the C32 aldehyde is deduced from the presence of the C26 to C30 aldehydes and the C31 alkane. Similar deductions were not made for hentriacontan-16-ol, since there is only indirect evidence of secondary alcohol synthesis in leeks.
Paper: Epicuticular Wax Accumulation and Fatty Acid Elongation  Activities Are Induced during Leaf Development of Leeks. Yoon Rhee, et al. Plant Physiol. 1998 Mar;116(3):901-911. PMC35092, F6
Pathway figure: Schematic of the terminal steps of wax  biosynthesis in leek leaves leading to the production of  hentriacontan-16-one
